Data on one enzyme class from the literature (BRENDA) (part 1 of 9)
Reaction: 2-aminobut-2-enoate = 2-iminobutanoate

Enzyme: EC 4.4.1.1: cystathionine gamma-lyase.
Class: Lyases > Carbon-sulfur lyases > Carbon-sulfur lyases (only sub-subclass identified to date)
Synonyms: C-S-lyase, C-S-lyase1, C-S-lyase2, C-S-lyase3, C-S-lyase4, cgl, CGL like protein, CS-LIKE, CSE, CTH, CTT, cystalysin, cystathionase, cystathioninase, cystathionine beta/gamma-lyase, cystathionine gamma lyase, cystathionine gamma-lyase, cystathionine gamma-lyase-like protein, cystathionine-gamma-lyase, cysteine desulfhydrase, cysteine lyase, cystine desulfhydrase, dehydratase, homoserine, DES1, desulfhydrase, cysteine, EC 4.2.1.15, gamma-CTL, gamma-CTLase, gamma-cystathionase, hCSE, homoserine deaminase, homoserine deaminase-cystathionase, homoserine dehydratase, human cystathionine-gamma-lyase, L-Cys desulfhydrase, L-cysteine desulfhydrase, L-cysteine desulphydrase, L-cysteine-desulfhydrase, LCD, lyase, cystathionine gamma-, PRB-RA, Probasin-related antigen, XometC, yCGL
BRENDA pathways: alanine metabolism; cysteine metabolism; gluconeogenesis; methionine metabolism
KEGG pathways: Alanine, aspartate and glutamate metabolism; Biosynthesis of secondary metabolites; Cysteine and methionine metabolism; Glycine, serine and threonine metabolism; Pyruvate metabolism; Selenocompound metabolism; Sulfur metabolism
MetaCyc pathways: L-cysteine biosynthesis III (from L-homocysteine); L-cysteine biosynthesis VI (reverse transsulfuration); L-isoleucine biosynthesis I (from threonine); L-methionine biosynthesis I; L-methionine degradation II; L-threonine degradation I; homocysteine and cysteine interconversion; hydrogen sulfide biosynthesis II (mammalian); hypoglycin biosynthesis; methylgallate degradation; protocatechuate degradation I (meta-cleavage pathway); seleno-amino acid detoxification and volatilization III; syringate degradation
Protein:
- Rattus norvegicus, Streptomyces phaeochromogenes, Klebsiella aerogenes, Neurospora sp., Mus musculus, Cucumis sativus, Cucurbita pepo, Homo sapiens, Saccharomyces cerevisiae, Amycolatopsis lactamdurans, Gordonia rubripertincta, Micromonospora chalcea, Micromonospora coerulea, Mycolicibacterium phlei, Mycolicibacterium smegmatis, Nocardia asteroides, Nocardia erythropolis, Nocardia globerula, Nonomuraea angiospora, Streptomyces lydicus, Streptomyces microflavus, Streptomyces netropsis, Streptomyces olivochromogenes, Streptomyces rimosus, Streptomyces virginiae, Streptosporangium roseum, Streptococcus anginosus, Streptococcus gordonii, Streptococcus mutans, Streptococcus oralis, Streptococcus salivarius, Streptococcus sobrinus, Treponema denticola, Oncorhynchus mykiss, Cutaneotrichosporon jirovecii, Geotrichum candidum, Lactococcus lactis, Limosilactobacillus fermentum, Limosilactobacillus reuteri, Ambystoma tigrinum, no activity in Pseudomonas putida, no activity in Pseudomonas putida S-313, Pseudomonas aeruginosa, Danio rerio, Cereibacter sphaeroides, Rhodopseudomonas palustris, Sus scrofa, Oryctolagus cuniculus, Arabidopsis thaliana, Oenococcus oeni, Oenococcus oeni R1105, Escherichia coli, Rattus norvegicus Sprague-Dawley, Leishmania mexicana, Cerebratulus marginatus, Aspergillus carneus, Aspergillus carneus KF723837 [Braunstein 1984, Nagasawa 1987, Stipanuk 1982, Flavin 1971, Towatari 1978, Kanzaki 1987, Fearon 1982, Alston 1981, Silverman 1977, Silverman 1976, Beeler 1976, Brown 1974, Brown 1975, Heinonen 1973, Churchich 1972, Flavin 1964, Matsuo 1958a, Matsuo 1958b, Bikel 1978, Rennenberg 1983, Kanzaki 1986, Steegborn 1999, Yamagata 1993, Nagasawa 1984, Yoshida 2002a]
- further papers [Messerschmidt 2003, Yamagata 2002, Wang 2003, Yamagata 2003, Yoshida 2002b, Yamagata 2004, Cellini 2005, Okuno 2005, Okuno 2006, Goto 2005, Cellini 2004, Chen 2007, Hassan 2007, Yanfei 2006, Akahoshi 2006, Gente 2007, Pong 2007, Diwakar 2007, Vermeij 1999, Olson 2008, Bai 2008a, Li 2008a, Bai 2008b, Chen 2009, Monjok 2008]
- further papers [Sun 2009, Webb 2008, Kulkarni 2009, Patel 2009, Yang 2008, Xu 2008, Li 2008b, Cao 2010, Farsi 2009, Chang 2010, Li 2010, Bauer 2010, Mancardi 2009, Zhu 2010, Zhong 2009, Ohia 2010, Martin 2010, Tripatara 2009, Li 2009, Nishimura 2009, Chiku 2009, Singh 2009, Elsey 2010, Wang 2009, Stipanuk 2010]
- further papers [Huang 2009, Gadalla 2010, Xia 2009, Srilatha 2009, Kang 2009, Lee 2009b, Tyagi 2010, Kandil 2010, Opere 2009, Fang 2009, Alvarez 2009, d’Emmanuele di Villa Bianca 2009, Taniguchi 2009, Roy 2012, Knoll 2011, Mani 2011, Yang 2011, You 2011, Bridges 2012, Hopwood 2014, Asimakopoulou 2013, Manna 2014, Giordana 2014, Chernyshev 2014, El-Sayed 2015b]
- further papers [Araki 2023]
- 76 male Sprague-Dawley rats (200-250 g), 96 different age rats (from 1 month to 12 months old) and insulin-resistant animals; Rattus norvegicus [Feng 2009]
- ATCC-10816; Neurospora sp., Neurospora sp. ATCC -10816 [Flavin 1971]
- BR11; Limosilactobacillus reuteri, Limosilactobacillus reuteri BR11 [Lo 2009]
- C10; Acremonium chrysogenum, Acremonium chrysogenum C10 / ATCC 48272 [Liu 2001]
- C57/Bl6 strain; Mus musculus, Mus musculus C57/BL6 [Linden 2008]
- DSM 20016; Limosilactobacillus reuteri [De Angelis 2002]
- DT41; Limosilactobacillus fermentum, Limosilactobacillus fermentum DT41 [Smacchi 1998]
- IFO 3105; Streptomyces phaeochromogenes [Yamada 1984, Nagasawa 1984]
- LC-67; Treponema denticola, Treponema denticola LC-67 [Chu 1999]
- Walbaum; Oncorhynchus mykiss [Perry 2009]
- Zucker diabetic fatty rats, comparison with Zucker fatty and Zucker lean rats; Rattus norvegicus [Wu 2009]
- adult male Sprague-Dawley rats; Rattus norvegicus [Lee 2008]
- enzyme activity increases during lactation; Rattus norvegicus [Barber 1999]
- infected with Pyrenopeziza brassicae; Brassica napus [Bloem 2004]
- male ICR mice; Mus musculus [Kaneko 2009]
- male Wistar rats; Rattus norvegicus [Bucci 2008]
- male sprague-dawley rats; Rattus norvegicus [Wang 2008]
- male wistar rat; Rattus norvegicus [Siebert 2008, Tripatara 2008]
- pregnant and nonpregnant Sprague-Dawley rats; Rattus norvegicus [Patel 2009]
- subsp. cremonis SK11; Lactococcus lactis [Bruinenberg 1997]
- A0A409VQL6; Gymnopilus dilepis [Yao 2022]
- aecD (B7UDE6); Corynebacterium ammoniagenes [Lee 2009a]
- AFUA_8G04340 (Q4WCI1); Aspergillus fumigatus, Aspergillus fumigatus ATCC MYA-4609 [El-Sayed 2015a]
- CTH (P32929); Homo sapiens [Zhu 2008, Webb 2008, Kraus 2009, Perna 2009, Lee 2014, Bhattacharjee 2017, Leucker 2017, Yan 2017]
- CTH (P32929) (two isoforms); Homo sapiens [Levonen 2000]

References:
[Braunstein 1984] Braunstein, A.E.; Goryachenkova, E.V. The beta-replacement-specific pyridoxal-P-dependent lyases (1984), Adv. Enzymol. Relat. Areas Mol. Biol., 56, 1-89.
[Nagasawa 1987] Nagasawa, T.; Kanzaki, H.; Yamada, H. Cystathionine gamma-lyase from Streptomyces phaeochromogenes (1987), Methods Enzymol., 143, 486-492.
[Stipanuk 1982] Stipanuk, M.H.; Beck, P.W. Characterization of the enzymic capacity for cysteine desulphhydration in liver and kidney of the rat (1982), Biochem. J., 206, 267-277.
[Flavin 1971] Flavin, M.; Slaughter, C. gamma-Cystathionase (Neurospora) (1971), Methods Enzymol., 17B, 433-439.
[Towatari 1978] Towatari, T.; Tanaka, K.; Yoshikawa, D.; Katunuma, N. Purification and properties of a new cathepsin from rat liver (1978), J. Biochem., 84, 659-671.
[Kanzaki 1987] Kanzaki, H.; Nagasawa, T.; Yamada, H. Insight into the active site of Streptomyces cystathionine gamma-lyase based on the results of studies on its substrate specificity (1987), Biochim. Biophys. Acta, 913, 45-50.
[Fearon 1982] Fearon, C.W.; Rodkey, J.A.; Abeles, R.H. Identification of the active-site residue of gamma-cystathionase labeled by the suicide inactivator beta, beta, beta-trifluoroalanine (1982), Biochemistry, 21, 3790-3794.
[Alston 1981] Alston, T.A.; Maramatsu, H.; Ueda, T.; Bright, H.J. Inactivation of gamma-cystathionase by gamma-fluorinated amino acids (1981), FEBS Lett., 128, 293-297.
[Silverman 1977] Silverman, R.B.; Abeles, R.H. Mechanism of inactivation of gamma-cystathionase by beta,beta,beta-trifluoroalanine (1977), Biochemistry, 16, 5515-5520.
[Silverman 1976] Silverman, R.B.; Abeles, R.H. Inactivation of pyridoxal phosphate dependent enzymes by mono- and polyhaloalanines (1976), Biochemistry, 15, 4718-4723.
[Beeler 1976] Beeler, T.; Churchich, J.E. Reactivity of the phosphopyridoxal groups of cystathionase (1976), J. Biol. Chem., 251, 5267-5271.
[Brown 1974] Brown, F.C.; DeFoor, M.C. Gamma-cystathionase of rat liver. The role of sulfhydryl groups in the catalytic function (1974), Eur. J. Biochem., 46, 317-322.
[Brown 1975] Brown, F.C. gamma-Cystathionase of rat liver: effects of pyridoxal phosphate and other compounds on reaction rates (1975), Arch. Biochem. Biophys., 171, 378-384.
[Heinonen 1973] Heinonen, K. Studies on cystathionase activity in rat liver and brain during development. Effects of hormones and amino acids in vivo (1973), Biochem. J., 136, 1011-1015.
[Churchich 1972] Churchich, J.E.; Dupourque, D. Dissociation of cystathionase (1972), Biochem. Biophys. Res. Commun., 46, 524-530.
[Flavin 1964] Flavin, M.; Segal, A. Purification and properties of the cystathionine gamma-cleavage enzyme of Neurospora (1964), J. Biol. Chem., 239, 2220-2227.
[Matsuo 1958a] Matsuo, Y.; Greenberg, D.M. A crystalline enzyme that cleaves homoserine and cystathionine (1958), J. Biol. Chem., 234, 507-515.
[Matsuo 1958b] Matsuo, Y.; Greenberg, D.M. A crystalline enzyme that cleaves homoserine and cystathionine (1958), J. Biol. Chem., 234, 516-519.
[Bikel 1978] Bikel, I.; Pavlatos, T.N.; Livingston, D.M. Purification and subunit structure of mouse liver cystathionase (1978), Arch. Biochem. Biophys., 186, 168-174.
[Rennenberg 1983] Rennenberg, H. Cysteine desulfhydrase activity in cucurbit plants: stimulation by preincubation with L- or D-cysteine (1983), Phytochemistry, 22, 1557-1560.
[Yamada 1984] Yamada, H.; Kanzaki, H.; Nagasawa, T. Synthesis of L-cystathionine by the gamma-replacement reaction of cystathionine gamma-lyase from Streptomyces phaeochromogenes (1984), J. Biotechnol., 1, 205-217.
[Kanzaki 1986] Kanzaki, H.; Kobayashi, M.; Nagasawa, T.; Yamada, H. Synthesis of S-substituted L-homocysteine derivatives by cystathionine gamma-lyase of Streptomyces phaeochromogenes (1986), Agric. Biol. Chem., 50, 391-397.
[Smacchi 1998] Smacchi, E.; Gobbetti, M. Purification and characterization of cystathionine gamma-lyase from Lactobacillus fermentum DT41 (1998), FEMS Microbiol. Lett., 166, 197-202.
[Chu 1999] Chu, L.; Ebersole, J.L.; Kurzban, G.P.; Holt, S.C. Cystalysin, a 46-kDa L-cysteine desulfhydrase from Treponema denticola: biochemical and biophysical characterization (1999), Clin. Infect. Dis., 28, 442-450.
[Steegborn 1999] Steegborn, C.; Clausen, T.; Sondermann, P.; Jacob, U.; Worbs, M.; Marinkovic, S.; Huber, R.; Wahl, M.C. Kinetics and inhibition of recombinant human cystathionine gamma-lyase. Toward the rational control of transsulfuration (1999), J. Biol. Chem., 274, 12675-12684.
[Bruinenberg 1997] Bruinenberg, P.G.; de Roo, G.; Limsowtin, G.K.Y. Purification and characterization of cystathionine gamma-lyase from Lactococcus lactis subsp. cremonis SK11: possible role in flavor compound formation during cheese maturation (1997), Appl. Environ. Microbiol., 63, 561-566.
[Yamagata 1993] Yamagata, S.; D'Andrea, R.J.; Fujisaki, S.; Isaji, M.; Nakamura, K. Cloning and bacterial expression of the CYS3 gene encoding cystathionine gamma-lyase of Saccharomyces cerevisiae and the physicochemical and enzymatic properties of the protein (1993), J. Bacteriol., 175, 4800-4808.
[Nagasawa 1984] Nagasawa, T.; Kanzaki, H.; Yamada, H. Cystathionine gamma-lyase of Streptomyces phaeochromogenes. The occurrence of cystathionine gamma-lyase in filamentous bacteria and its purification and characterization (1984), J. Biol. Chem., 259, 10393-10403.
[Yoshida 2002a] Yoshida, Y.; Negishi, M.; Amano, A.; Oho, T.; Nakano, Y. Differences in the betaC-S lyase activities of viridans group streptococci (2002), Biochem. Biophys. Res. Commun., 300, 55-60.
[Levonen 2000] Levonen, A.L.; Lapatto, R.; Saksela, M.; Raivio, K.O. Human cystathionine gamma-lyase: developmental and in vitro expression of two isoforms (2000), Biochem. J., 347, 291-295.
[Messerschmidt 2003] Messerschmidt, A.; Worbs, M.; Steegborn, C.; Wahl, M.C.; Huber, R.; Laber, B.; Clausen, T. Determinants of enzymatic specificity in the Cys-Met-metabolism PLP-dependent enzymes family: crystal structure of cystathionine gamma-lyase from yeast and intrafamiliar structure comparison (2003), Biol. Chem., 384, 373-386.
[Yamagata 2002] Yamagata, S.; Isaji, M.; Yamane, T.; Iwama, T. Substrate inhibition of L-cysteine alpha,beta-elimination reaction catalyzed by L-cystathionine gamma-lyase of Saccharomyces cerevisiae (2002), Biosci. Biotechnol. Biochem., 66, 2706-2709.
[Wang 2003] Wang, J.; Hegele, R.A. Genomic basis of cystathioninuria (MIM 219500) revealed by multiple mutations in cystathionine gamma-lyase (CTH) (2003), Hum. Genet., 112, 404-408.
[Liu 2001] Liu, G.; Casqueiro, J.; Banuelos, O.; Cardoza, R.E.; Gutierrez, S.; Martin, J.F. Targeted inactivation of the mecB gene, encoding cystathionine-gamma-lyase, shows that the reverse transsulfuration pathway is required for high-level cephalosporin biosynthesis in Acremonium chrysogenum C10 but not for methionine induction of the cephalosporin genes (2001), J. Bacteriol., 183, 1765-1772.
[Yamagata 2003] Yamagata, S.; Yasugahira, T.; Okuda, Y.; Iwama, T. Conversion of the aminocrotonate intermediate limits the rate of gamma-elimination reaction catalyzed by L-cystathionine gamma-lyase of the yeast Saccharomyces cerevisiae (2003), J. Biochem., 134, 607-613.
[De Angelis 2002] De Angelis, M.; Curtin, A.C.; McSweeney, P.L.; Faccia, M.; Gobbetti, M. Lactobacillus reuteri DSM 20016: purification and characterization of a cystathionine gamma-lyase and use as adjunct starter in cheesemaking (2002), J. Dairy Res., 69, 255-267.
[Barber 1999] Barber, T.; Triguero, A.; Martinez-Lopez, I.; Torres, L.; Garcia, C.; Miralles, V.J.; Vina, J.R. Elevated expression of liver gamma-cystathionase is required for the maintenance of lactation in rats (1999), J. Nutr., 129, 928-933.
[Yoshida 2002b] Yoshida, Y.; Nakano, Y.; Amano, A.; Yoshimura, M.; Fukamachi, H.; Oho, T.; Koga, T. lcd from Streptococcus anginosus encodes a C-S lyase with alpha,beta-elimination activity that degrades L-cysteine (2002), Microbiology, 148, 3961-3970.
[Yamagata 2004] Yamagata, S.; Akamatsu, T.; Iwama, T. Immobilization of Saccharomyces cerevisiae cystathionine gamma-lyase and application of the product to cystathionine synthesis (2004), Appl. Environ. Microbiol., 70, 3766-3768.
[Cellini 2005] Cellini, B.; Bertoldi, M.; Montioli, R.; Borri Voltattorni, C. Probing the role of Tyr 64 of Treponema denticola cystalysin by site-directed mutagenesis and kinetic studies (2005), Biochemistry, 44, 13970-13980.
[Okuno 2005] Okuno, T.; Motobayashi, S.; Ueno, H.; Nakamuro, K. Identification of mouse selenomethionine alpha,gamma-elimination enzyme: cystathionine gamma-lyase catalyzes its reaction to generate methylselenol (2005), Biol. Trace Elem. Res., 108, 245-257.
[Okuno 2006] Okuno, T.; Ueno, H.; Nakamuro, K. Cystathionine gamma-lyase contributes to selenomethionine detoxification and cytosolic glutathione peroxidase biosynthesis in mouse liver (2006), Biol. Trace Elem. Res., 109, 155-171.
[Goto 2005] Goto, T.; Osada, Y.; Funatsu, H.; Sugiyama, H.; Takagi, S.; Mochizuki, A. Characterization of cystathionine g-lyase in the liver of rainbow trout Oncorhynchus mykiss (2005), Fish. Sci., 71, 245-247.
[Cellini 2004] Cellini, B.; Bertoldi, M.; Paiardini, A.; D'Aguanno, S.; Voltattorni, C.B. Site-directed mutagenesis provides insight into racemization and transamination of alanine catalyzed by Treponema denticola cystalysin (2004), J. Biol. Chem., 279, 36898-36905.
[Bloem 2004] Bloem, E.; Riemenschneider, A.; Volker, J.; Papenbrock, J.; Schmidt, A.; Salac, I.; Haneklaus, S.; Schnug, E. Sulphur supply and infection with Pyrenopeziza brassicae influence L-cysteine desulphydrase activity in Brassica napus L (2004), J. Exp. Bot., 55, 2305-2312.
[Chen 2007] Chen, C.; Xin, H.; Zhu, Y. Hydrogen sulfide: third gaseous transmitter, but with great pharmacological potential (2007), Acta Pharmacol. Sin., 28, 1709-1716.
[Hassan 2007] Hassan, S.S.; el-Baz, A.F.; Abd-Rabboh, H.S. A novel potentiometric biosensor for selective L-cysteine determination using L-cysteine-desulfhydrase producing Trichosporon jirovecii yeast cells coupled with sulfide electrode (2007), Anal. Chim. Acta, 602, 108-113.
[Yanfei 2006] Yanfei, W.; Lin, S.; Junbao, D.; Chaoshu, T. Impact of L-arginine on hydrogen sulfide/cystathionine-gamma-lyase pathway in rats with high blood flow-induced pulmonary hypertension (2006), Biochem. Biophys. Res. Commun., 345, 851-857.
[Akahoshi 2006] Akahoshi, N.; Izumi, T.; Ishizaki, Y.; Ishii, I. Differential induction of cystathionine gamma-lyase in the livers and kidneys of mouse dams during gestation and lactation (2006), Biol. Pharm. Bull., 29, 1799-1802.
[Gente 2007] Gente, S.; La Carbona, S.; Gueguen, M. Levels of cystathionine gamma lyase production by Geotrichum candidum in synthetic media and correlation with the presence of sulphur flavours in cheese (2007), Int. J. Food Microbiol., 114, 136-142.
[Pong 2007] Pong, W.W.; Stouracova, R.; Frank, N.; Kraus, J.P.; Eldred, W.D. Comparative localization of cystathionine beta-synthase and cystathionine gamma-lyase in retina: differences between amphibians and mammals (2007), J. Comp. Neurol., 505, 158-165.
[Diwakar 2007] Diwakar, L.; Ravindranath, V. Inhibition of cystathionine-gamma-lyase leads to loss of glutathione and aggravation of mitochondrial dysfunction mediated by excitatory amino acid in the CNS (2007), Neurochem. Int., 50, 418-426.
[Vermeij 1999] Vermeij, P.; Kertesz, M.A. Pathways of assimilative sulfur metabolism in Pseudomonas putida (1999), J. Bacteriol., 181, 5833-5837.
[Siebert 2008] Siebert, N.; Cantre, D.; Eipel, C.; Vollmar, B. H2S contributes to the hepatic arterial buffer response and mediates vasorelaxation of the hepatic artery via activation of K(ATP) channels (2008), Am. J. Physiol. Gastrointest. Liver Physiol., 295, G1266-G1273.
[Olson 2008] Olson, K.R.; Healy, M.J.; Qin, Z.; Skovgaard, N.; Vulesevic, B.; Duff, D.W.; Whitfield, N.L.; Yang, G.; Wang, R.; Perry, S.F. Hydrogen sulfide as an oxygen sensor in trout gill chemoreceptors (2008), Am. J. Physiol. Regul. Integr. Comp. Physiol., 295, R669-R680.
[Perry 2009] Perry, S.F.; McNeill, B.; Elia, E.; Nagpal, A.; Vulesevic, B. Hydrogen sulfide stimulates catecholamine secretion in rainbow trout (Oncorhynchus mykiss) (2009), Am. J. Physiol. Regul. Integr. Comp. Physiol., 296, R133-R140.
[Feng 2009] Feng, X.; Chen, Y.; Zhao, J.; Tang, C.; Jiang, Z.; Geng, B. Hydrogen sulfide from adipose tissue is a novel insulin resistance regulator (2009), Biochem. Biophys. Res. Commun., 380, 153-159.
[Zhu 2008] Zhu, W.; Lin, A.; Banerjee, R. Kinetic properties of polymorphic variants and pathogenic mutants in human cystathionine gamma-lyase (2008), Biochemistry, 47, 6226-6232.
[Bai 2008a] Bai, H.J.; Zhang, Z.M.; Yang, G.E.; Li, B.Z. Bioremediation of cadmium by growing Rhodobacter sphaeroides: kinetic characteristic and mechanism studies (2008), Biores. Technol., 99, 7716-7722.
[Wang 2008] Wang, Y.F.; Mainali, P.; Tang, C.S.; Shi, L.; Zhang, C.Y.; Yan, H.; Liu, X.Q.; DU, J.B. Effects of nitric oxide and hydrogen sulfide on the relaxation of pulmonary arteries in rats (2008), Chin. Med. Sci., 121, 420-423.
[Li 2008a] Li, Y.; Zhao, Q.; Liu, X.L.; Wang, L.Y.; Lu, X.F.; Li, H.F.; Chen, S.F.; Huang, J.F.; Gu, D.F. Relationship between cystathionine gamma-lyase gene polymorphism and essential hypertension in Northern Chinese Han population (2008), Chin. Med. Sci., 121, 716-720.
[Bai 2008b] Bai, H.J.; Zhang, Z.M.; Guo, Y.; Yang, G.E. Biosynthesis of cadmium sulfide nanoparticles by photosynthetic bacteria Rhodopseudomonas palustris (2008), Colloids Surf. B Biointerfaces, 70, 142-146.
[Chen 2009] Chen, Y.H.; Wu, R.; Geng, B.; Qi, Y.F.; Wang, P.P.; Yao, W.Z.; Tang, C.S. Endogenous hydrogen sulfide reduces airway inflammation and remodeling in a rat model of asthma (2009), Cytokine, 45, 117-123.
[Bucci 2008] Bucci, M.; Mirone, V.; Di Lorenzo, A.; Vellecco, V.; Roviezzo, F.; Brancaleone, V.; Ciro, I.; Cirino, G. Hydrogen Sulphide Is Involved in Testosterone Vascular Effect (2008), Eur. Urol., 56, 378-383.
[Monjok 2008] Monjok, E.M.; Kulkarni, K.H.; Kouamou, G.; McKoy, M.; Opere, C.A.; Bongmba, O.N.; Njie, Y.F.; Ohia, S.E. Inhibitory action of hydrogen sulfide on muscarinic receptor-induced contraction of isolated porcine irides (2008), Exp. Eye Res., 87, 612-616.
[Kaneko 2009] Kaneko, Y.; Kimura, T.; Taniguchi, S.; Souma, M.; Kojima, Y.; Kimura, Y.; Kimura, H.; Niki, I. Glucose-induced production of hydrogen sulfide may protect the pancreatic beta-cells from apoptotic cell death by high glucose (2009), FEBS Lett., 583, 377-382.
[Lo 2009] Lo, R.; Turner, M.S.; Barry, D.G.; Sreekumar, R.; Walsh, T.P.; Giffard, P.M. Cystathionine {gamma}-lyase is a component of cystine-mediated oxidative defense in Lactobacillus reuteri BR11 (2009), J. Bacteriol., 191, 1827-1837.
[Sun 2009] Sun, Q.; Collins, R.; Huang, S.; Holmberg-Schiavone, L.; Anand, G.S.; Tan, C.H.; van-den-Berg, S.; Deng, L.W.; Moore, P.K.; Karlberg, T.; Sivaraman, J. Structural basis for the inhibition mechanism of human cystathionine {gamma}-lyase, an enzyme responsible for the production of H2S (2009), J. Biol. Chem., 284, 3076-3085.
[Linden 2008] Linden, D.R.; Sha, L.; Mazzone, A.; Stoltz, G.J.; Bernard, C.E.; Furne, J.K.; Levitt, M.D.; Farrugia, G.; Szurszewski, J.H. Production of the gaseous signal molecule hydrogen sulfide in mouse tissues (2008), J. Neurochem., 106, 1577-1585.
[Webb 2008] Webb, G.D.; Lim, L.H.; Oh, V.M.; Yeo, S.B.; Cheong, Y.P.; Ali, M.Y.; El Oakley, R.; Lee, C.N.; Wong, P.S.; Caleb, M.G.; Salto-Tellez, M.; Bhatia, M.; Chan, E.S.; Taylor, E.A.; Moore, P.K. Contractile and vasorelaxant effects of hydrogen sulfide and its biosynthesis in the human internal mammary artery (2008), J. Pharmacol. Exp. Ther., 324, 876-882.
[Tripatara 2008] Tripatara, P.; Patel, N.S.; Collino, M.; Gallicchio, M.; Kieswich, J.; Castiglia, S.; Benetti, E.; Stewart, K.N.; Brown, P.A.; Yaqoob, M.M.; Fantozzi, R.; Thiemermann, C. Generation of endogenous hydrogen sulfide by cystathionine gamma-lyase limits renal ischemia/reperfusion injury and dysfunction (2008), Lab. Invest., 88, 1038-1048.
[Wu 2009] Wu, L.; Yang, W.; Jia, X.; Yang, G.; Duridanova, D.; Cao, K.; Wang, R. Pancreatic islet overproduction of H2S and suppressed insulin release in Zucker diabetic rats (2009), Lab. Invest., 89, 59-67.
[Kulkarni 2009] Kulkarni, K.H.; Monjok, E.M.; Zeyssig, R.; Kouamou, G.; Bongmba, O.N.; Opere, C.A.; Njie, Y.F.; Ohia, S.E. Effect of hydrogen sulfide on sympathetic neurotransmission and catecholamine levels in isolated porcine iris-ciliary body (2009), Neurochem. Res., 34, 400-406.
[Lee 2008] Lee, A.T.; Shah, J.J.; Li, L.; Cheng, Y.; Moore, P.K.; Khanna, S. A nociceptive-intensity-dependent role for hydrogen sulphide in the formalin model of persistent inflammatory pain (2008), Neuroscience, 152, 89-96.
[Patel 2009] Patel, P.; Vatish, M.; Heptinstall, J.; Wang, R.; Carson, R.J. The endogenous production of hydrogen sulphide in intrauterine tissues (2009), Reprod. Biol. Endocrinol., 7, 10.
[Yang 2008] Yang, G.; Wu, L.; Jiang, B.; Yang, W.; Qi, J.; Cao, K.; Meng, Q.; Mustafa, A.K.; Mu, W.; Zhang, S.; Snyder, S.H.; Wang, R. H2S as a physiologic vasorelaxant: hypertension in mice with deletion of cystathionine gamma-lyase (2008), Science, 322, 587-590.
[Xu 2008] Xu, M.; Wu, Y.M.; Li, Q.; Wang, X.; He, R.R. Electrophysiological effects of hydrogen sulfide on pacemaker cells in sinoatrial nodes of rabbits (2008), Sheng Li Xue Bao, 60, 175-180.
[Li 2008b] Li, L.; Whiteman, M.; Moore, P.K. Dexamethasone inhibits lipopolysacharide-induced hydrogen sulfide biosynthesis in intact cells and in an animal model of endotoxic shock (2008), J. Cell. Mol. Med., 13, 2684-2692.
[Cao 2010] Cao, Q.; Zhang, L.; Yang, G.; Xu, C.; Wang, R. Butyrate-stimulated H2S production in colon cancer cells (2010), Antioxid. Redox Signal., 12, 1101-1109.
[Farsi 2009] Farsi, A.; Lodha, P.H.; Skanes, J.E.; Los, H.; Kalidindi, N.; Aitken, S.M. Interconversion of a pair of active-site residues in Escherichia coli cystathionine gamma-synthase, E. coli cystathionine beta-lyase, and Saccharomyces cerevisiae cystathionine gamma-lyase and development of tools for the investigation of their mechanisms (2009), Biochem. Cell Biol., 87, 445-457.
[Chang 2010] Chang, T.; Untereiner, A.; Liu, J.; Wu L. Interaction of methylglyoxal and hydrogen sulfide in rat vascular smooth muscle cells (2010), Antioxid. Redox Signal., 12, 1093-1100.
[Li 2010] Li, Q.; Sun. B.; Wang, X.; Jin, Z.; Zhou, Y.; Dong, L.; Jiang, L.H.; Rong, W. A crucial role for hydrogen sulfide in oxygen sensing via modulating large conductance calcium-activated potassium channels (2010), Antioxid. Redox Signal., 12, 1179-1189.
[Bauer 2010] Bauer, C.C.; Boyle, J.P.; Porter, K.E., Peers, C. Modulation of Ca2+ signalling in human vascular endothelial cells by hydrogen sulfide (2010), Atherosclerosis, 209, 374-380.
[Mancardi 2009] Mancardi, D.; Penna, C.; Merlino, A.; Del Soldato, P.; Wink, D.A.; Pagliaro, P. Physiological and pharmacological features of the novel gasotransmitter: hydrogen sulfide (2009), Biochim. Biophys. Acta, 87, 864-872.
[Zhu 2010] Zhu, X.Y.; Liu, S.J.; Liu, Y.J.; Wang, S.; Ni, X. Glucocorticoids suppress cystathionine gamma-lyase expression and H2S production in lipopolysaccharide-treated macrophages (2010), Cell. Mol. Life Sci., 67, 1119-1132.
[Zhong 2009] Zhong, G.Z.; Yang, X.C.; Jia, L.P.; Chen, F.R.; Cui, M.. Inhibition of the cystathionine-gamma-lyase/hydrogen sulfide pathway in rat vascular smooth muscle cells by cobalt-60 gamma radiation (2009), Chin. Med. J., 122, 326-330.
[Ohia 2010] Ohia, S.E.; Opere, C.A.; Monjok, E.M.; Kouamou, G.; Leday, A.M.; Njie-Mbye, Y.F. Role of hydrogen sulfide production in inhibitory action of L-cysteine on isolated porcine irides (2010), Curr. Eye Res., 35, 402-407.
[Martin 2010] Martin, G.R.; McKnight, G.W.; Dicay, M.S.; Coffin, C.S.; Ferraz, J.G.; Wallace, J.L. Hydrogen sulphide synthesis in the rat and mouse gastrointestinal tract (2010), Dig. Liver Dis., 42, 103-109.
[Tripatara 2009] Tripatara, P.; Patel, N.S.; Brancaleone, V.; Renshaw, D.; Rocha, J.; Sepodes, B.; Mota-Filipe, H.; Perretti, M.; Thiemermann, C. Characterisation of cystathionine gamma-lyase/hydrogen sulphide pathway in ischaemia/reperfusion injury of the mouse kidney: an in vivo study (2009), Eur. J. Pharmacol., 606, 205-209.
[Li 2009] Li, X.; Jin, H.; Bin, G.; Wang, L.; Tang, C.; Du, J. Endogenous hydrogen sulfide regulates pulmonary artery collagen remodeling in rats with high pulmonary blood flow (2009), Exp. Biol. Med., 234, 504-512.
[Nishimura 2009] Nishimura, S.; Fukushima, O.; Ishikura, H.; Takahashi, T.; Matsunami, M.; Tsujiuchi, T.; Sekiguchi, F.; Naruse, M.; Kamanaka, Y.; Kawabata, A. Hydrogen sulfide as a novel mediator for pancreatic pain in rodents (2009), Gut, 58, 762-770.
[Chiku 2009] Chiku, T.; Padovani, D.; Zhu, W.; Singh, S.; Vitvitsky, V.; Banerjee, R. H2S biogenesis by human cystathionine gamma-lyase leads to the novel sulfur metabolites lanthionine and homolanthionine and is responsive to the grade of hyperhomocysteinemia (2009), J. Biol. Chem., 284, 11601-11612.
[Singh 2009] Singh, S.; Padovani, D.; Leslie, R.A.; Chiku, T.; Banerjee, R. Relative contributions of cystathionine beta-synthase and gamma-cystathionase to H2S biogenesis via alternative trans-sulfuration reactions (2009), J. Biol. Chem., 284, 22457-22466.
[Elsey 2010] Elsey, D.J.; Fowkes, R.C.; Baxter, G.F. L-cysteine stimulates hydrogen sulfide synthesis in myocardium associated with attenuation of ischemia-reperfusion injury (2010), J. Cardiovasc. Pharmacol. Ther., 15, 53-59.
[Wang 2009] Wang, Q., Liu, H.R., Mu, Q., Rose, P., Zhu, Y.Z. S-propargyl-cysteine protects both adult rat hearts and neonatal cardiomyocytes from ischemia/hypoxia injury: the contribution of the hydrogen sulfide-mediated pathway (2009), J. Cardiovasc. Pharmacol., 54, 139-146.
[Stipanuk 2010] Stipanuk, M.H.; Ueki, I. Dealing with methionine/homocysteine sulfur: cysteine metabolism to taurine and inorganic sulfur (2010), J. Inherit. Metab. Dis., 34, 17-32.
[Huang 2009] Huang, S.; Chua, J.H.; Yew, W.S.; Sivaraman, J.; Moore, P.K.; Tan, C.H.; Deng, L.W. Site-directed mutagenesis on human cystathionine-gamma-lyase reveals insights into the modulation of H2S production (2009), J. Mol. Biol., 396, 708-718.
[Gadalla 2010] Gadalla, M.M.; Snyder, S.H. Hydrogen sulfide as a gasotransmitter (2010), J. Neurochem., 113, 14-26.
[Xia 2009] Xia, M.; Chen, L.; Muh, R.W.; Li, P.L.; Li, N. Production and actions of hydrogen sulfide, a novel gaseous bioactive substance, in the kidneys (2009), J. Pharmacol. Exp. Ther., 329, 1056-1062.
[Srilatha 2009] Srilatha, B.; Hu, L.; Adaikan, G.P.; Moore, P.K. Initial characterization of hydrogen sulfide effects in female sexual function (2009), J. Sex Med., 6, 1875-1884.
[Kang 2009] Kang, K.; Zhao, M.; Jiang, H.; Tan, G.; Pan, S.; Sun, X. Role of hydrogen sulfide in hepatic ischemia-reperfusion-induced injury in rats (2009), Liver Transpl., 15, 1306-1314.
[Lee 2009a] Lee, S.M.; Hwang, B.J.; Kim, Y.; Lee, H.S. The cmaR gene of Corynebacterium ammoniagenes performs a novel regulatory role in the metabolism of sulfur-containing amino acids (2009), Microbiology, 155, 1878-1889.
[Kraus 2009] Kraus, J.P.; Hasek, J.; Kozich, V.; Collard, R.; Venezia, S.; Janosíková, B.; Wang, J.; Stabler, S.P.; Allen, R.; Jakobs, C.; Finn, C.T.; Chien, Y.H.; Hwu, W.L.; Hegele, R.A.; Mudd, S.H. Cystathionine gamma-lyase: Clinical, metabolic, genetic, and structural studies (2009), Mol. Genet. Metab., 97, 250-259.
[Perna 2009] Perna, A.F.; Luciano, M.G.; Ingrosso, D.; Pulzella, P.; Sepe, I.; Lanza, D.; Violetti, E.; Capasso, R.; Lombardi, C.; De Santo, N.G. Hydrogen sulphide-generating pathways in haemodialysis patients: a study on relevant metabolites and transcriptional regulation of genes encoding for key enzymes (2009), Nephrol. Dial. Transplant., 24, 3756-3763.
[Lee 2009b] Lee, M.; Schwab, C.; Yu, S.; McGeer, E.; McGeer, P.L. Astrocytes produce the antiinflammatory and neuroprotective agent hydrogen sulfide (2009), Neurobiol. Aging, 30, 1523-1534.
[Tyagi 2010] Tyagi, N.; Givvimani, S.; Qipshidze, N.; Kundu, S.; Kapoor, S.; Vacek, J.C.; Tyagi, S.C. Hydrogen sulfide mitigates matrix metalloproteinase-9 activity and neurovascular permeability in hyperhomocysteinemic mice (2010), Neurochem. Int., 56, 301-307.
[Kandil 2010] Kandil, S., Brennan, L., McBean, G.J. Glutathione depletion causes a JNK and p38MAPK-mediated increase in expression of cystathionine-gamma-lyase and upregulation of the transsulfuration pathway in C6 glioma cells (2010), Neurochem. Int., 56, 611-619.
[Opere 2009] Opere, C.A.; Monjok, E.M.; Kulkarni, K.H.; Njie, Y.F.; Ohia, S.E. Regulation of [3H] D-aspartate release from mammalian isolated retinae by hydrogen sulfide (2009), Neurochem. Res., 34, 1962-1968.
[Fang 2009] Fang, L.P.; Lin, Q.; Tang, C.S.; Liu, X.M. Hydrogen sulfide attenuates epithelial-mesenchymal transition of human alveolar epithelial cells (2009), Pharmacol. Res., 61, 298-305.
[Alvarez 2009] Alvarez, C.; Calo, L.; Romero, L.C.; Garcํa, I.; Gotor, C. An O-acetylserine(thiol)lyase homolog with L-cysteine desulfhydrase activity regulates cysteine homeostasis in Arabidopsis (2009), Plant Physiol., 152, 656-669.
[d’Emmanuele di Villa Bianca 2009] d’Emmanuele di Villa Bianca, R.; Sorrentino, R.; Maffia, P.; Mirone, V.; Imbimbo, C.; Fusco, F.; De Palma, R.; Ignarro, L.J.; Cirino, G. Hydrogen sulfide as a mediator of human corpus cavernosum smooth-muscle relaxation (2009), Proc. Natl. Acad. Sci. USA, 106, 4513-4518.
[Taniguchi 2009] Taniguchi, E.; Matsunami, M.; Kimura, T.; Yonezawa, D.; Ishiki, T.; Sekiguchi, F.; Nishikawa, H.,; Maeda, Y.; Ishikura, H.; Kawabata, A. Rhodanese, but not cystathionine-gamma-lyase, is associated with dextran sulfate sodium-evoked colitis in mice: a sign of impaired colonic sulfide detoxification? (2009), Toxicology, 264, 96-103.
[Roy 2012] Roy, A.; Khan, A.H.; Islam, M.T.; Prieto, M.C.; Majid, D.S. Interdependency of cystathione gamma-lyase and cystathione beta-synthase in hydrogen sulfide-induced blood pressure regulation in rats (2012), Am. J. Hypertens., 25, 74-81.
[Knoll 2011] Knoll, C.; du Toit, M.; Schnell, S.; Rauhut, D.; Irmler, S. Cloning and characterisation of a cystathionine beta/gamma-lyase from two Oenococcus oeni oenological strains (2011), Appl. Microbiol. Biotechnol., 89, 1051-1060.
[Mani 2011] Mani, S.; Yang, G.; Wang, R. A critical life-supporting role for cystathionine ?-lyase in the absence of dietary cysteine supply (2011), Free Radic. Biol. Med., 50, 1280-1287.
[Yang 2011] Yang, G.; Pei, Y.; Teng, H.; Cao, Q.; Wang, R. Specificity protein-1 as a critical regulator of human cystathionine gamma-lyase in smooth muscle cells (2011), J. Biol. Chem., 286, 26450-26460.
[You 2011] You, X.J.; Xu, C.; Lu, J.Q.; Zhu, X.Y.; Gao, L.; Cui, X.R.; Li, Y.; Gu, H.; Ni, X. Expression of cystathionine beta-synthase and cystathionine gamma-lyase in human pregnant myometrium and their roles in the control of uterine contractility (2011), PLoS ONE, 6, e23788.
[Bridges 2012] Bridges, C.C.; Krasnikov, B.F.; Joshee, L.; Pinto, J.T.; Hallen, A.; Li, J.; Zalups, R.K.; Cooper, A.J. New insights into the metabolism of organomercury compounds: mercury-containing cysteine S-conjugates are substrates of human glutamine transaminase K and potent inactivators of cystathionine gamma-lyase (2012), Arch. Biochem. Biophys., 517, 20-29.
[Lee 2014] Lee, Z.W.; Low, Y.L.; Huang, S.; Wang, T.; Deng, L.W. The cystathionine beta-lyase/hydrogen sulfide system maintains cellular glutathione status (2014), Biochem. J., 460, 425-435.
[Hopwood 2014] Hopwood, E.M.; Ahmed, D.; Aitken, S.M. A role for glutamate-333 of Saccharomyces cerevisiae cystathionine gamma-lyase as a determinant of specificity (2014), Biochim. Biophys. Acta, 1844, 465-472.
[Asimakopoulou 2013] Asimakopoulou, A.; Panopoulos, P.; Chasapis, C.T.; Coletta, C.; Zhou, Z.; Cirino, G.; Giannis, A.; Szabo, C.; Spyroulias, G.A.; Papapetropoulos, A. Selectivity of commonly used pharmacological inhibitors for cystathionine beta synthase (CBS) and cystathionine gamma lyase (CSE) (2013), Br. J. Pharmacol., 169, 922-932.
[Manna 2014] Manna, P.; Gungor, N.; McVie, R.; Jain, S.K. Decreased cystathionine-gamma-lyase (CSE) activity in livers of type 1 diabetic rats and peripheral blood mononuclear cells (PBMC) of type 1 diabetic patients (2014), J. Biol. Chem., 289, 11767-11778.
[Giordana 2014] Giordana, L.; Mantilla, B.S.; Santana, M.; Silber, A.M.; Nowicki, C. Cystathionine gamma-lyase, an enzyme related to the reverse transsulfuration pathway, is functional in Leishmania spp. (2014), J. Eukaryot. Microbiol., 61, 204-213.
[Chernyshev 2014] Chernyshev, A.; Kotsyuba, E. Cystathionine beta-synthase and cystathionine gamma-lyase in tissues of the nemertean Cerebratulus marginatus Renier, 1804 (nemertea) (2014), Russ. J. Mar. Biol., 40, 53-58.
[Bhattacharjee 2017] Bhattacharjee, A.; Sinha, A.; Ratia, K.; Yin, L.; Delgado-Rivera, L.; Petukhov, P.A.; Thatcher, G.R.J.; Wardrop, D.J. 2-Arylidene hydrazinecarbodithioates as potent, selective inhibitors of cystathionine gamma-lyase (CSE) (2017), ACS Med. Chem. Lett., 8, 1241-1245 .
[Leucker 2017] Leucker, T.M.; Nomura, Y.; Kim, J.H.; Bhatta, A.; Wang, V.; Wecker, A.; Jandu, S.; Santhanam, L.; Berkowitz, D.; Romer, L.; Pandey, D. Cystathionine gamma-lyase protects vascular endothelium a role for inhibition of histone deacetylase 6 (2017), Am. J. Physiol. Heart Circ. Physiol., 312, H711-H720 .
[Yan 2017] Yan, W.; Stone, E.; Zhang, Y.J. Structural snapshots of an engineered cystathionine-gamma-lyase reveal the critical role of electrostatic interactions in the active site (2017), Biochemistry, 56, 876-885 .
[El-Sayed 2015a] El-Sayed, A.S.; Abdel-Azeim, S.; Ibrahim, H.M.; Yassin, M.A.; Abdel-Ghany, S.E.; Esener, S.; Ali, G.S. Biochemical stability and molecular dynamic characterization of Aspergillus fumigatus cystathionine gamma-lyase in response to various reaction effectors (2015), Enzyme Microb. Technol., 81, 31-46 .
[El-Sayed 2015b] El-Sayed, A.S.; Yassin, M.A.; Khalaf, S.A.; El-Batrik, M.; Ali, G.S.; Esener, S. Biochemical and pharmacokinetic properties of PEGylated cystathionine gamma-lyase from Aspergillus carneus KF723837 (2015), J. Mol. Microbiol. Biotechnol., 25, 301-310 .
[Araki 2023] Araki, S.; Takata, T.; Ono, K.; Sawa, T.; Kasamatsu, S.; Ihara, H.; Kumagai, Y.; Akaike, T.; Watanabe, Y.; Tsuchiya, Y. Cystathionine gamma-lyase self-inactivates by polysulfidation during cystine metabolism (2023), Int. J. Mol. Sci., 24, 9982.
[Yao 2022] Yao, S.; Wei, C.; Lin, H.; Zhang, P.; Liu, Y.; Deng, Y.; Huang, Q.; Xie, B. Cystathionine gamma-lyase regulate psilocybin biosynthesis in Gymnopilus dilepis mushroom via amino acid metabolism pathways (2022), J. Fungi (Basel), 8, 870.